Organism: Homo sapiens

Regulation collected from pathway and interaction resources:
- CXCR2 (C-X-C chemokine receptor type 2) inhibits [this gene product] [CellCall, DIP, HINT, HPMR, HPRD, SPIKE, Wang; PMID 8702798, 9260277, 12964882, 16189514]
- FOXL2 (Forkhead box protein L2) activates [this gene product] [SPIKE; PMID 17360647]
- Signalling regulators without a cited paper, each activates [this gene product]: IL4, MDK [Wang]
- RELA (Transcription factor p65) induces transcription of [this gene product] [CytReg, ExTRI, HOCOMOCO, IntAct, JASPAR, KEGG, RegNetwork, TFactS, TRED, TRRUST, DoRothEA confidence A; PMID 12914794, 14597166, 15132979, 15666090, 15722553, 16166378, 17363596, 17449583, 18362169, 21507677, 24634218, 27076634, 27889620, 28266569]
- NFKB1 complex induces transcription of [this gene product] [CytReg, ExTRI, TFactS, TRRUST; PMID 12914794, 14597166, 15132979, 15666090, 15722553, 16166378, 17363596, 17449583, 18362169, 24634218, 27076634, 27889620, 28266569]
- NFKB1+NFKB2 complex induces transcription of [this gene product] [CytReg, ExTRI, TFactS, TRRUST; PMID 12914794, 14597166, 15132979, 15666090, 15722553, 16166378, 17363596, 17449583, 18362169, 24634218, 27076634, 27889620, 28266569]
- NFKB1+REL complex induces transcription of [this gene product] [CytReg, ExTRI, TFactS, TRRUST; PMID 12914794, 14597166, 15132979, 15666090, 15722553, 16166378, 17363596, 17449583, 18362169, 24634218, 27076634, 27889620, 28266569]
- NFKB1+RELA complex induces transcription of [this gene product] [CytReg, ExTRI, TFactS, TRRUST; PMID 12914794, 14597166, 15132979, 15666090, 15722553, 16166378, 17363596, 17449583, 18362169, 24634218, 27076634, 27889620, 28266569]
- NFKB1+RELB complex induces transcription of [this gene product] [CytReg, ExTRI, TFactS, TRRUST; PMID 12914794, 14597166, 15132979, 15666090, 15722553, 16166378, 17363596, 17449583, 18362169, 24634218, 27076634, 27889620, 28266569]
- NFKB2 complex induces transcription of [this gene product] [CytReg, ExTRI, TFactS, TRRUST; PMID 12914794, 14597166, 15132979, 15666090, 15722553, 16166378, 17363596, 17449583, 18362169, 24634218, 27076634, 27889620, 28266569]
- NFKB2+REL complex induces transcription of [this gene product] [CytReg, ExTRI, TFactS, TRRUST; PMID 12914794, 14597166, 15132979, 15666090, 15722553, 16166378, 17363596, 17449583, 18362169, 24634218, 27076634, 27889620, 28266569]
- NFKB2+RELA complex induces transcription of [this gene product] [CytReg, ExTRI, TFactS, TRRUST; PMID 12914794, 14597166, 15132979, 15666090, 15722553, 16166378, 17363596, 17449583, 18362169, 24634218, 27076634, 27889620, 28266569]
- NFKB2+RELB complex induces transcription of [this gene product] [CytReg, ExTRI, TFactS, TRRUST; PMID 12914794, 14597166, 15132979, 15666090, 15722553, 16166378, 17363596, 17449583, 18362169, 24634218, 27076634, 27889620, 28266569]
- REL complex induces transcription of [this gene product] [CytReg, ExTRI, TFactS, TRRUST; PMID 12914794, 14597166, 15132979, 15666090, 15722553, 16166378, 17363596, 17449583, 18362169, 24634218, 27076634, 27889620, 28266569]
- RELA complex induces transcription of [this gene product] [CytReg, ExTRI, TFactS, TRRUST; PMID 12914794, 14597166, 15132979, 15666090, 15722553, 16166378, 17363596, 17449583, 18362169, 24634218, 27076634, 27889620, 28266569]
- RELA+RELB complex induces transcription of [this gene product] [CytReg, ExTRI, TFactS, TRRUST; PMID 12914794, 14597166, 15132979, 15666090, 15722553, 16166378, 17363596, 17449583, 18362169, 24634218, 27076634, 27889620, 28266569]
- RELB complex induces transcription of [this gene product] [CytReg, ExTRI, TFactS, TRRUST; PMID 12914794, 14597166, 15132979, 15666090, 15722553, 16166378, 17363596, 17449583, 18362169, 24634218, 27076634, 27889620, 28266569]
- REL+RELA complex induces transcription of [this gene product] [CytReg, ExTRI, TFactS, TRRUST; PMID 12914794, 14597166, 15132979, 15666090, 15722553, 16166378, 17363596, 17449583, 18362169, 24634218, 27076634, 27889620, 28266569]
- REL+RELB complex induces transcription of [this gene product] [CytReg, ExTRI, TFactS, TRRUST; PMID 12914794, 14597166, 15132979, 15666090, 15722553, 16166378, 17363596, 17449583, 18362169, 24634218, 27076634, 27889620, 28266569]
- FOSB+JUN complex induces transcription of [this gene product] [CytReg, ExTRI, GEREDB, NTNU.Curated; PMID 12914794, 14597166, 15666090, 18452653, 19299558]
- FOSB+JUNB complex induces transcription of [this gene product] [CytReg, ExTRI, GEREDB, NTNU.Curated; PMID 12914794, 14597166, 15666090, 18452653, 19299558]
- FOSB+JUND complex induces transcription of [this gene product] [CytReg, ExTRI, GEREDB, NTNU.Curated; PMID 12914794, 14597166, 15666090, 18452653, 19299558]
- FOSL1+JUN complex induces transcription of [this gene product] [CytReg, ExTRI, GEREDB, NTNU.Curated; PMID 12914794, 14597166, 15666090, 18452653, 19299558]
- FOSL1+JUNB complex induces transcription of [this gene product] [CytReg, ExTRI, GEREDB, NTNU.Curated; PMID 12914794, 14597166, 15666090, 18452653, 19299558]
- FOSL1+JUND complex induces transcription of [this gene product] [CytReg, ExTRI, GEREDB, NTNU.Curated; PMID 12914794, 14597166, 15666090, 18452653, 19299558]
- FOSL2+JUN complex induces transcription of [this gene product] [CytReg, ExTRI, GEREDB, NTNU.Curated; PMID 12914794, 14597166, 15666090, 18452653, 19299558]
- FOSL2+JUNB complex induces transcription of [this gene product] [CytReg, ExTRI, GEREDB, NTNU.Curated; PMID 12914794, 14597166, 15666090, 18452653, 19299558]
- FOSL2+JUND complex induces transcription of [this gene product] [CytReg, ExTRI, GEREDB, NTNU.Curated; PMID 12914794, 14597166, 15666090, 18452653, 19299558]
- FOS+JUN complex induces transcription of [this gene product] [CytReg, ExTRI, GEREDB, NTNU.Curated; PMID 12914794, 14597166, 15666090, 18452653, 19299558]
- FOS+JUNB complex induces transcription of [this gene product] [CytReg, ExTRI, GEREDB, NTNU.Curated; PMID 12914794, 14597166, 15666090, 18452653, 19299558]
- FOS+JUND complex induces transcription of [this gene product] [CytReg, ExTRI, GEREDB, NTNU.Curated; PMID 12914794, 14597166, 15666090, 18452653, 19299558]
- JUN complex induces transcription of [this gene product] [CytReg, ExTRI, GEREDB, NTNU.Curated; PMID 12914794, 14597166, 15666090, 18452653, 19299558]
- JUNB complex induces transcription of [this gene product] [CytReg, ExTRI, GEREDB, NTNU.Curated; PMID 12914794, 14597166, 15666090, 18452653, 19299558]
- JUNB+JUND complex induces transcription of [this gene product] [CytReg, ExTRI, GEREDB, NTNU.Curated; PMID 12914794, 14597166, 15666090, 18452653, 19299558]
- JUND complex induces transcription of [this gene product] [CytReg, ExTRI, GEREDB, NTNU.Curated; PMID 12914794, 14597166, 15666090, 18452653, 19299558]
- JUN+JUNB complex induces transcription of [this gene product] [CytReg, ExTRI, GEREDB, NTNU.Curated; PMID 12914794, 14597166, 15666090, 18452653, 19299558]
- JUN+JUND complex induces transcription of [this gene product] [CytReg, ExTRI, GEREDB, NTNU.Curated; PMID 12914794, 14597166, 15666090, 18452653, 19299558]
- JUN (Transcription factor Jun) induces transcription of [this gene product] [ARACNe-GTEx, CytReg, ExTRI, GEREDB, KEGG, NTNU.Curated, DoRothEA confidence D; PMID 12914794, 14597166, 15666090, 19299558]
- NFKB1 (Nuclear factor NF-kappa-B p105 subunit) induces transcription of [this gene product] [CytReg, KEGG, RegNetwork, TFactS, TRED, TRRUST, DoRothEA confidence A; PMID 15132979, 15722553, 17363596, 28266569]
- REL (Proto-oncogene c-Rel) induces transcription of [this gene product] [CytReg, JASPAR, RegNetwork, TRED, DoRothEA confidence C; PMID 15722553, 16166378]
- AR (Androgen receptor) regulates transcription of [this gene product] [HTRIdb; PMID 20610535]
- ATF7 (Cyclic AMP-dependent transcription factor ATF-7) induces transcription of [this gene product] [CytReg; PMID 26322480]
- BCL6 (B-cell lymphoma 6 protein) induces transcription of [this gene product] [CytReg; PMID 21106671]
- ETV5 (ETS translocation variant 5) induces transcription of [this gene product] [CytReg; PMID 24486067]
- FLI1 (Friend leukemia integration 1 transcription factor) induces transcription of [this gene product] [CytReg; PMID 27889620]
- HES1 (Transcription factor HES-1) represses transcription of [this gene product] [Pavlidis2021; PMID 27322654]
- HSF1 (Heat shock factor protein 1) induces transcription of [this gene product] [CytReg; PMID 21266308]
- KLF6 (Krueppel-like factor 6) induces transcription of [this gene product] [CytReg, IntAct, DoRothEA confidence D; PMID 24634218]
- MYC (Myc proto-oncogene protein) induces transcription of [this gene product] [ARACNe-GTEx, DoRothEA-A, HTRI, HTRIdb, RegNetwork, TRED, DoRothEA confidence A; PMID 12695333]
- SMAD1 (SMAD family member 1) induces transcription of [this gene product] [CytReg, ExTRI, TRRUST, DoRothEA confidence D; PMID 17363596]
- SP1 (Transcription factor Sp1) induces transcription of [this gene product] [CytReg, ExTRI, GEREDB, NTNU.Curated; PMID 15666090]
- STAT3 (Signal transducer and activator of transcription 3) induces transcription of [this gene product] [ENCODE-proximal, ExTRI, NTNU.Curated; PMID 23024284]
- Transcription factors without a cited paper, each regulates transcription of [this gene product]: FOXL2 [TFe, DoRothEA confidence A]
- Transcription factors without a cited paper, each induces transcription of [this gene product]: RELB [TFactS]
- hsa-miR-532-5p targets the mRNA of [this gene product] [miRTarBase; PMID 26807173, 32308429, 34093945]
- hsa-miR-223-3p targets the mRNA of [this gene product] [miRTarBase; PMID 24084739]
- hsa-miR-27a targets the mRNA of [this gene product] [miRTarBase; PMID 37854860]
- hsa-miR-4512 targets the mRNA of [this gene product] [miRTarBase; PMID 34721432]
- Binding partners, no direction known: [this gene product] [HINT, HPRD; PMID 10600366]

Intercellular roles and location: extracellular, ligand, secreted
SIGNOR pathways: Chemokines PDAC; iCAF signaling in PDAC

Target: CXCL2
Identifier: P19875
Protein name: C-X-C motif chemokine 2